EC 7.2.4.3: (S)-methylmalonyl-CoA decarboxylase (sodium-transporting) (BRENDA)
Reaction: (S)-methylmalonyl-CoA + Na+[side 1] + H+[side 2] = propanoyl-CoA + CO2 + Na+[side 2]
Class: Translocases > Catalysing the translocation of inorganic cations > Linked to decarboxylation
Synonyms: Propionyl coenzyme A carboxylase, Propionyl-CoA carboxylase, Methylmalonyl-coenzyme A decarboxylase, Decarboxylase, methylmalonyl coenzyme A, Methylmalonyl-CoA decarboxylase, Sodium pump methylmalonyl-CoA decarboxylase, MMCD
MetaCyc pathways: (S)-lactate fermentation to propanoate, acetate and hydrogen

Protein in Veillonella parvula: studied in [Hoffmann 1987, Hilpert 1986, Hilpert 1984, Hilpert 1983, Galivan 1968a, Galivan 1968b, Hilpert 1982, Rohde 1986, Hoffmann 1989]
Natural substrates and products in Veillonella parvula: (S)-methylmalonyl-CoA + Na+[side 1] + H+[side 2] -> propanoyl-CoA + CO2 + Na+[side 2] (the enzyme is one of the sodium pumps, which are driven by decarboxylation energy) [Hilpert 1986]; (S)-methylmalonyl-CoA + Na+[side 1] + H+[side 2] -> propanoyl-CoA + CO2 + Na+[side 2] (reconstitution of the sodium pump) [Hilpert 1986, Hilpert 1984]; (S)-methylmalonyl-CoA + Na+[side 1] + H+[side 2] -> propanoyl-CoA + CO2 + Na+[side 2] (the enzyme is a sodium-transport decarboxylase) [Hilpert 1983]; (S)-methylmalonyl-CoA + Na+[side 1] + H+[side 2] -> propanoyl-CoA + CO2 + Na+[side 2] (the enzyme is responsible for the formation of the propionate moiety in the fermentation of lactate and the decarboxylation of succinate) [Galivan 1968a]; (S)-methylmalonyl-CoA + Na+[side 1] + H+[side 2] -> propanoyl-CoA + CO2 + Na+[side 2] (enzyme of the succinate pathway) [Galivan 1968b]; (S)-methylmalonyl-CoA + Na+[side 1] + H+[side 2] -> propanoyl-CoA + CO2 + Na+[side 2] (the Na+-transport enzyme converts the chemical energy of a decarboxylation reaction into an ion gradient) [Hilpert 1982]; (S)-methylmalonyl-CoA + Na+[side 1] + H+[side 2] -> propanoyl-CoA + CO2 + Na+[side 2] (proteoliposomes are reconstituted with the Na+-pump methylmalonyl-CoA decarboxylase from Veillonella alcalescens) [Hilpert 1982]
Substrates and products in Veillonella parvula: (S)-methylmalonyl-CoA + Na+[side 1] + H+[side 2] -> propanoyl-CoA + CO2 + Na+[side 2] (retention of the configuration during the decarboxylation reaction) [Hoffmann 1987]; (S)-methylmalonyl-CoA + Na+[side 1] + H+[side 2] -> propanoyl-CoA + CO2 + Na+[side 2] [Hilpert 1986, Hilpert 1984, Hilpert 1983, Galivan 1968b, Hilpert 1982, Rohde 1986, Hoffmann 1989]; Malonyl-CoA -> Acetyl-CoA + CO2 [Hilpert 1986, Hilpert 1983]; (S)-methylmalonyl-CoA + Na+[side 1] + H+[side 2] -> propanoyl-CoA + CO2 + Na+[side 2] (irreversible) [Galivan 1968a]; Na+-independent carboxyltransferase activity: catalyzes the isotopic exchange between methylmalonyl-CoA and [1-14C]propionyl-CoA or between malonyl-CoA and [1-14C]acetyl-CoA, catalyzes the carboxyl transfer reaction from methylmalonyl-CoA to acetyl-CoA yielding propionyl-CoA and malonyl-CoA and vice versa [Hoffmann 1989]
Cofactors in Veillonella parvula: biotin (is contained in the gamma subunit) [Hilpert 1986]; biotin (1 mol covalently bound biotin per 125500 g protein, localized exclusivly in the gamma subunit) [Hilpert 1983]; biotin (prosthetic group) [Galivan 1968a]
Metals and ions in Veillonella parvula: Na+ (activates) [Hilpert 1986, Hilpert 1983, Hilpert 1982]; Na+ (Km: 1 mM at 0.1 mM (R,S)-methylmalonyl-CoA) [Hilpert 1982]
Inhibitors (-) in Veillonella parvula: Avidin [Hilpert 1983, Galivan 1968a, Galivan 1968b]; (S)-methylmalonyl-CoA (substrate inhibition above 0.014 mM) [Galivan 1968a]; butyryl-CoA [Galivan 1968a]; CoA [Galivan 1968a]; glutaryl-CoA [Galivan 1968a]; malonyl-CoA [Galivan 1968a]; PCMB [Galivan 1968a]; succinyl-CoA [Galivan 1968a]
KM in Veillonella parvula: 0.007 mM for (S)-methylmalonyl-CoA (at 20 mM NaCl) [Hilpert 1986, Hilpert 1983]; 0.035 mM for malonyl-CoA (at 20 mM NaCl) [Hilpert 1986, Hilpert 1983]; 0.002 mM for (S)-methylmalonyl-CoA [Galivan 1968a]
Localisation in Veillonella parvula: cell membrane (firmly bound) [Hilpert 1986]; cell membrane [Hilpert 1983]; ribosome (tightly bound) [Galivan 1968b, Hilpert 1982]
Subunits in Veillonella parvula: x * 60000, alpha, + x * 33000, beta, + x * 18500, gamma, + x * 14000, delta, SDS-PAGE [Hilpert 1986, Hilpert 1983]; the following functions are assigned to the different polypeptide chains: alpha /carboxyltransferase, beta /carboxybiotin-carrier-protein decarboxylase, gamma /biotin carrier protein [Hoffmann 1989]
Molecular weight in Veillonella parvula: 14000 Da (x * 60000, alpha, + x * 33000, beta, + x * 18500, gamma, + x * 14000, delta, SDS-PAGE) [Hilpert 1986, Hilpert 1983]; 18500 Da (x * 60000, alpha, + x * 33000, beta, + x * 18500, gamma, + x * 14000, delta, SDS-PAGE) [Hilpert 1986, Hilpert 1983]; 33000 Da (x * 60000, alpha, + x * 33000, beta, + x * 18500, gamma, + x * 14000, delta, SDS-PAGE) [Hilpert 1986, Hilpert 1983]; 60000 Da (x * 60000, alpha, + x * 33000, beta, + x * 18500, gamma, + x * 14000, delta, SDS-PAGE) [Hilpert 1986, Hilpert 1983]; 275000-300000 Da (sucrose density gradient centrifugation) [Galivan 1968a]
pH optimum in Veillonella parvula: 6.4-7 [Hilpert 1986, Hilpert 1983]; 5.5-7 [Galivan 1968a]
Purification in Veillonella parvula: partial [Galivan 1968a]

Protein in Propionigenium modestum: DSM 2376 [Bott 1997]
Natural substrates and products in Propionigenium modestum: (S)-methylmalonyl-CoA + Na+[side 1] + H+[side 2] -> propanoyl-CoA + CO2 + Na+[side 2] (the enzyme catalyzes the only energy-conserving step during succinate fermentation. The decarboxylation of (S)-methylmalonyl-CoA is coupled to the vectorial transport of Na+ across the cytoplasmic membrane, thereby creating a sodium ion motive force that is used for ATP synthesis) [Bott 1997]
Substrates and products in Propionigenium modestum: (S)-methylmalonyl-CoA + Na+[side 1] + H+[side 2] -> propanoyl-CoA + CO2 + Na+[side 2] [Bott 1997]
KM in Propionigenium modestum: 0.012 mM for (S)-methylmalonyl-CoA [Bott 1997]
Subunits in Propionigenium modestum: x * 56100, alpha, carboxyltransferase, + x * 41200, beta, carboxybiotin-carrier-protein decarboxylase, + x * 13100, gamma, biotin carrier protein, + x * 14200, delta, essential for the assembly of the complex, calculation of the MW from nucleotide sequence [Bott 1997]; x * 56000 + x * 35000 + x * 17500 + x * 17000, SDS-PAGE [Bott 1997]
Molecular weight in Propionigenium modestum: 13100 Da (x * 56100, alpha, carboxyltransferase, + x * 41200, beta, carboxybiotin-carrier-protein decarboxylase, + x * 13100, gamma, biotin carrier protein, + x * 14200, delta, essential for the assembly of the complex, calculation of the MW from nucleotide sequence) [Bott 1997]; 14200 Da (x * 56100, alpha, carboxyltransferase, + x * 41200, beta, carboxybiotin-carrier-protein decarboxylase, + x * 13100, gamma, biotin carrier protein, + x * 14200, delta, essential for the assembly of the complex, calculation of the MW from nucleotide sequence) [Bott 1997]; 17000 Da (x * 56000 + x * 35000 + x * 17500 + x * 17000, SDS-PAGE) [Bott 1997]; 17500 Da (x * 56000 + x * 35000 + x * 17500 + x * 17000, SDS-PAGE) [Bott 1997]; 35000 Da (x * 56000 + x * 35000 + x * 17500 + x * 17000, SDS-PAGE) [Bott 1997]; 41200 Da (x * 56100, alpha, carboxyltransferase, + x * 41200, beta, carboxybiotin-carrier-protein decarboxylase, + x * 13100, gamma, biotin carrier protein, + x * 14200, delta, essential for the assembly of the complex, calculation of the MW from nucleotide sequence) [Bott 1997]; 56000 Da (x * 56000 + x * 35000 + x * 17500 + x * 17000, SDS-PAGE) [Bott 1997]; 56100 Da (x * 56100, alpha, carboxyltransferase, + x * 41200, beta, carboxybiotin-carrier-protein decarboxylase, + x * 13100, gamma, biotin carrier protein, + x * 14200, delta, essential for the assembly of the complex, calculation of the MW from nucleotide sequence) [Bott 1997]

Expression in Rattus norvegicus: down-regulated (PCCalpha is expressed at very low levels in the E15.5 embryonic liver) [Ballhausen 2009]; up-regulated (highest expression levels of PCCalpha in adult central nervous system in neocortex and hippocampal formation, thalamic and hypothalamic nuclei, midbrain nuclei such as the red nucleus and substantia nigra, as well as pons, medulla and the Purkinje and granular layers of cerebellum. PCCalpha is expressed in neurons of basal ganglia. High expression levels of PCCalpha in the whole embryonic central nervous system, both at E15.5 and E18.5, with the highest expression in the periventricular zones of telencephalon, midbrain and rhombencephalon. Choroid plexus also expresses high levels. Expression in embryonic liver increases towards E18.5. Outside the central nervous system, brown adipose tissue shows a very high expression level) [Ballhausen 2009]

Function in Streptomyces coelicolor: physiological function (the propionyl-CoA carboxylase pathway does not increase the production of FK506, a polyketide macrolide with immunosuppressant activity, in Streptomyces clavuligerus CKD1119) [Mo 2009]

References:
[Hoffmann 1987] Hoffmann, A.; Dimroth, P. Stereochemistry of the methylmalonyl-CoA decarboxylation reaction (1987), FEBS Lett., 220, 121-125.
[Hilpert 1986] Hilpert, W.; Dimroth, P. Sodium pump methylmalonyl-CoA decarboxylase from Veillonella alcalescens (1986), Methods Enzymol., 125, 540-546.
[Hilpert 1984] Hilpert, W.; Dimroth, P. Reconstitution of Na+ transport from purified merthylmalonyl-CoA decarboxylase and phospholipid vesicles (1984), Eur. J. Biochem., 138, 579-583.
[Hilpert 1983] Hilpert, W.; Dimroth, P. Purification and characterization of a new sodium-transport decarboxylase (1983), Eur. J. Biochem., 132, 579-587.
[Galivan 1968a] Galivan, J.H.; Allen, S.H.G. Methylmalonyl-CoA decarboxylase: partial purification and enzymatic properties (1968), Arch. Biochem. Biophys., 126, 838-847.
[Galivan 1968b] Galivan, J.H.; Allen, S.H.G. Methylmalonyl coenzyme A decarboxylase. Its role in succinate decarboxylation by Micrococcus lactilyticus (1968), J. Biol. Chem., 243, 1253-1261.
[Hilpert 1982] Hilpert, W.; Dimroth, P. Conversion of the chemical energy of methylmalonyl-CoA decarboxylation into a Na+ gradient (1982), Nature, 296, 584-585.
[Rohde 1986] Rohde, M.; Dไkena, P.; Mayer, F.; Dimroth, P. Morphological properties of proteoliposomes reconstituted with Na+ pump methylmalonyl-CoA decarboxylase from Veillonella alcalescens (1986), FEBS Lett., 195, 280-284.
[Hoffmann 1989] Hoffmann, A.; Hilpert, W.; Dimroth, P. The carboxyltransferase activity of the sodium-ion-translocating methylmalonyl-CoA decarboxylase of Veillonella alcalescens (1989), Eur. J. Biochem., 179, 645-650.
[Bott 1997] Bott, M.; Pfister, K.; Burda, P.; Kalbermatter, O.; Woehlke, G.; Dimroth, P. Methylmalonyl-CoA decarboxylase from Propionibacterium modestum. Cloning and sequencing of the structural genes and purification of the enzyme complex (1997), Eur. J. Biochem., 250, 590-599.
[Mo 2009] Mo, S.; Ban, Y.H.; Park, J.W.; Yoo, Y.J.; Yoon, Y.J. Enhanced FK506 production in Streptomyces clavuligerus CKD1119 by engineering the supply of methylmalonyl-CoA precursor (2009), J. Ind. Microbiol. Biotechnol., 36, 1473-1482.
[Ballhausen 2009] Ballhausen, D.; Mittaz, L.; Boulat, O.; Bonafe, L.; Braissant, O. Evidence for catabolic pathway of propionate metabolism in CNS: expression pattern of methylmalonyl-CoA mutase and propionyl-CoA carboxylase alpha-subunit in developing and adult rat brain (2009), Neuroscience, 164, 578-587.